Diagrammatic model summarising the proposed bimodal Wnt signalling regulation by DYRK1A, as reported in Figs –
Downregulated Wnt/β-catenin signalling in the Down syndrome hippocampus. Simone Granno, et al. Sci Rep. 2019;9:7322. PMC6513850, F8

Diagrammatic model summarising the proposed bimodal Wnt signalling regulation by DYRK1A, as reported in Figs –. (A) Basal/Inactive Wnt signalling conditions, whereby nuclear translocation of β-catenin is prevented via its proteasomal degradation, mediated by the destruction complex. (B) Active Wnt signalling, whereby Frizzled receptor stimulation by ligands results in membrane recruitment of the destruction complex, cytosolic release and nuclear translocation of ‘free’ β-catenin followed by TCF/LEF binding and transcriptional activation of Wnt target genes. (C) DYRK1A overexpression alone results in significant downregulation of Wnt signalling activity (Fig. , blue) along with prominent nuclear localisation of the DYRK1A protein (Fig. , left green). (D) DYRK1A-DVL1 co-expression (ie under active Wnt signalling conditions) significantly enhances Wnt signalling activation levels (Fig. , red) and leads to cytoplasmic accumulation of DYRK1A (Fig. , right green), likely mediated by direct interaction with DVL1 (Figs and , right yellow). This DYRK1A redistribution pattern is also observed following Wnt stimulation with LiCl or Wnt3a (Fig. , right green). (E) Consistently, DYRK1A inhibition results in decreased levels of active Wnt signalling following LiCl or Wnt3a treatment, relative to pathway stimulation alone (Fig. ). APC - Adenomatous polyposis coli; β-cat - β-catenin; DKK - Dickkopf-related protein; DVL - Disheveled 1; GSK-3β - Glycogen synthase kinase 3β; KRM - Kremen co-receptor; LRP5/6 - Low-density lipoprotein receptor-related protein 5/6; P - Phosphorylation; TCF/LEF - T-cell factor/lymphoid enhancer factor.

Possible Homo sapiens genes, matched automatically to the figure's text: DYRK1A, APC, CAT
Possible Mus musculus genes, matched automatically to the figure's text: Dyrk1a, Apc, Cat
